Organism: Streptococcus gordonii str. Challis substr. CH1
Source: RegPrecise 3
Regulator type: Transcription factor
Regulation mode: repressor
Size: 1 genes in 1 operons
Method: comparative genomics reconstruction; positions are relative to the first gene's start codon

Regulated operons:
- niaX. Site: TACTACTGTATATACACATAAA at -32 (score 6.2). Genes: niaX (SGO_1046): Substrate-specific component NiaX of predicted niacin ECF transporter.

Regulon: NiaR regulon
Biological process: NAD biosynthesis
Effector: Niacin
Regulator family: NiaR
Regulator locus tag: SGO_1045
Regulog: NiaR - Streptococcaceae
